Organism: Hydrogenobaculum sp. (strain Y04AAS1)

Sub-pathway: spermidine from putrescine
Step 1 of 1: Polyamine aminopropyltransferase, gene speE (HY04AAS1_0886), UniProt B4U8W2, EC 2.5.1.16
  S-adenosyl 3-(methylsulfanyl)propylamine + putrescine = S-methyl-5'-thioadenosine + spermidine + H(+) [RHEA:12721]
  Location: Cytoplasm
  Function: Catalyzes the irreversible transfer of a propylamine group from the amino donor S-adenosylmethioninamine (decarboxy-AdoMet) to putrescine (1,4-diaminobutane) to yield spermidine.
  Evidence for the pathway: by sequence model

Pathway: spermidine biosynthesis (amine and polyamine biosynthesis) in Hydrogenobaculum sp. (strain Y04AAS1).
